Formate hydrogenlyase subunit 3 (hycC, b2723, UniProt P16429); also called FHL subunit 3, Hydrogenase-3 component C

Organism: Escherichia coli K-12 MG1655
Location: Cell inner membrane; Multi-pass membrane protein
General function: Involved in NADH dehydrogenase (ubiquinone) activity
Specific function: Specific function unknown

Metabolites
Carbon dioxide; Formic acid; Hydrogen (gas); Hydrogen ion; Ubiquinol-8; Ubiquinone-8

Gene Ontology
Function: catalytic activity; NADH dehydrogenase (quinone) activity; NADH dehydrogenase (ubiquinone) activity; NADH dehydrogenase activity; oxidoreductase activity; oxidoreductase activity, acting on NADH or NADPH
Process: ATP synthesis coupled electron transport; cellular metabolic process; electron transport chain; generation of precursor metabolites and energy; metabolic process; oxidation reduction; respiratory electron transport chain

References
PMID 9278503, PMID 2187144, PMID 15919996, PMID 16738553